EC 1.14.19.4: acyl-lipid (11-3)-desaturase (BRENDA)
Synonyms: Boofd8, Ca-SLDp, D8A, DELTA6-desaturase, DELTA8 acyl-CoA-dependent desaturase, DELTA8 desaturase, DELTA8 sphingobase desaturase, Delta8 sphingolipid desaturase, DELTA8-desaturase, DELTA8-fatty-acid desaturase, DELTA8-sphingolipid desaturase, FADS2, SLD, sphingolipid DELTA8-desaturase, TpdesB
MetaCyc pathways: arachidonate biosynthesis IV (8-detaturase, lower eukaryotes); icosapentaenoate biosynthesis V (8-desaturase, lower eukaryotes)

Wallis, J.G.; Browse, J. The DELTA8-desaturase of Euglena gracilis: an alternate pathway for synthesis of 20-carbon polyunsaturated fatty acids (1999), Arch. Biochem. Biophys., 365, 307-316.
Organisms: Euglena gracilis
Protein: efd1 (Q9SWQ9)
Substrates and products: 11,14,17-eicosatrienoic acid + reduced acceptor + O2 -> 8,11,14,17-eicosatetraenoic acid + acceptor + H2O; 11,14-eicosadienoic acid + reduced acceptor + O2 -> 8,11,14-eicosatrienoic acid + acceptor + H2O; 11-eicosenoic acid + reduced acceptor + O2 -> 8,11-eicosadienoic acid + acceptor + H2O
Cloning: expression in Saccharomyces cerevisiae

Sperling, P.; Libisch, B.; Zahringer, U.; Napier, J.A.; Heinz, E. Functional identification of a DELTA8-sphingolipid desaturase from Borago officinalis (2001), Arch. Biochem. Biophys., 388, 293-298.
Organisms: Borago officinalis
Protein: sld1 (Q9FR82)
Source tissue: leaf
Cloning: expression of this open-reading frame in Saccharomyces cerevisiae results in the formation of DELTA-trans/cis-phytosphingenines not present in wild-type cells
Names used: DELTA8-sphingolipid desaturase

Libisch, B.; Michaelson, L.V.; Lewis, M.J.; Shewry, P.R.; Napier, J.A. Chimeras of DELTA6-fatty acid and DELTA8-sphingolipid desaturases (2000), Biochem. Biophys. Res. Commun., 279, 779-785.
Organisms: Borago officinalis
Protein: sld1 (Q9FR82)
Substrates and products: phytosphinganine + reduced acceptor + O2 -> trans-8-sphingenine + cis-8-sphingenine + acceptor + H2O
Variants: chimeras of DELTA6-fatty acid and DELTA8-sphingolipid desaturases
Names used: Boofd8; DELTA8-sphingolipid desaturase

Sperling, P.; Blume, A.; Zahringer, U.; Heinz, E. Further characterization of DELTA8-sphingolipid desaturases from higher plants (2000), Biochem. Soc. Trans., 28, 638-641.
Organisms: Helianthus annuus
Substrates and products: (2S,3R)-2-aminoicosane-1,3-diol + reduced acceptor + O2 -> (E)-(2S,3R)-2-aminoicos-8-ene-1,3-diol + (Z)-(2S,3R)-2-aminoicos-8-ene-1,3-diol + acceptor + H2O; phytosphinganine + reduced acceptor + O2 -> trans-8-sphingenine + cis-8-sphingenine + acceptor + H2O
Cofactors: cytochrome b5 (the enzyme is composed of a C-terminal desaturase domain and an N-terminal cytochrome b5)
Cloning: expression in Saccharomyces cerevisiae
Names used: DELTA8-sphingolipid desaturase

Michaelson, L.V.; Longman, A.J.; Sayanova, O.; Stobart, A.K.; Napier, J.A. Isolation and characterization of a cDNA encoding a DELTA8 sphingolipid desaturase from Aquilegia vulgaris (2002), Biochem. Soc. Trans., 30, 1073-1075.
Organisms: Aquilegia vulgaris
Protein: Q8LLD7
Cloning: expression in Saccharomyces cerevisiae
Names used: Delta8 sphingolipid desaturase

Takakuwa, N.; Kinoshita, M.; Oda, Y.; Ohnishi, M. Isolation and characterization of the genes encoding DELTA8-sphingolipid desaturase from Saccharomyces kluyveri and Kluyveromyces lactis (2002), Curr. Microbiol., 45, 459-461.
Organisms: Kluyveromyces lactis, Lachancea kluyveri, Kluyveromyces lactis IFO 1090
Protein: SLD (Q8NKG8) [Kluyveromyces lactis]; SLD (Q8NKG9) (IFO 1685) [Lachancea kluyveri]
Substrates and products: 4-hydroxysphinganine + reduced acceptor + H2O -> 4-hydroxy-trans-8-sphingenine + acceptor + H2O [Kluyveromyces lactis, Kluyveromyces lactis IFO 1090]
Cloning: expression in Saccharomyces cerevisiae [Lachancea kluyveri, Kluyveromyces lactis]
Names used: DELTA8-sphingolipid desaturase [Lachancea kluyveri, Kluyveromyces lactis]

Tonon, T.; Sayanova, O.; Michaelson, L.V.; Qing, R.; Harvey, D.; Larson, T.R.; Li, Y.; Napier, J.A.; Graham, I.A. Fatty acid desaturases from the microalga Thalassiosira pseudonana (2005), FEBS J., 272, 3401-3412.
Organisms: Thalassiosira pseudonana
Names used: DELTA8-sphingolipid desaturase; TpdesB

Chen, Q.; Yin, F.Q.; Sprecher, H. The questionable role of a microsomal DELTA8 acyl-CoA-dependent desaturase in the biosynthesis of polyunsaturated fatty acids (2000), Lipids, 35, 871-879.
Organisms: Rattus norvegicus
Names used: DELTA8 acyl-CoA-dependent desaturase

Tripodi, K.E.; Buttigliero, L.V.; Altabe, S.G.; Uttaro, A.D. Functional characterization of front-end desaturases from trypanosomatids depicts the first polyunsaturated fatty acid biosynthetic pathway from a parasitic protozoan (2006), FEBS J., 273, 271-280.
Organisms: Leishmania major
Cloning: expression in Saccharomyces cerevisiae
Names used: DELTA8 desaturase

Sayanova, O.; Haslam, R.; Qi, B.; Lazarus, C.M.; Napier, J.A. The alternative pathway C20 DELTA8-desaturase from the non-photosynthetic organism Acanthamoeba castellanii is an atypical cytochrome b5-fusion desaturase (2006), FEBS Lett., 580, 1946-1952.
Organisms: Acanthamoeba castellanii
Variants: A44G (expressed in yeast, 2-fold higher activity toward 20:2 (n-6), but nor alternation in activity towards 20:3 (n-3) in comparison with the wild-type)
Cloning: cloned into pBINI19-35S, transferred to Agrobacterium tumefaciens strain GV3101 and expressed in wild-type Arabidopsis Col 0 or in transgenic line CA1-9 expressing the Isochrysis galbana elongating activity IgASE1; cloned into the yeast expression vector pYES2 and expressed in Saccharomyces serevisiae strain W303-1A
Names used: DELTA8 desaturase

Beckmann Christop, B.C.; Rattke Janin, R.J.; Oldham Neil, O.N.; Sperling Petr, S.P.; Heinz Erns, H.E.; Boland Wilhel, B.W. Characterization of a DELTA8-sphingolipid desaturase from higher plants: a stereochemical and mechanistic study on the origin of E,Z isomers (2002), Angew. Chem. Int. Ed. Engl., 41, 2298-2300.
Organisms: Helianthus annuus, no activity in Saccharomyces cerevisiae
Substrates and products: phytosphinganine + reduced acceptor + O2 -> (8E)-4-hydroxy-8-sphingenine + (8Z)-4-hydroxy-8-sphingenine + acceptor + H2O (reaction in a in a stereospecific manner by syn elimination of two vicinal hydrogen atoms; product: production of two water molecules in the reaction) [Helianthus annuus]
Cloning: functional expression in Saccharomyces cerevisiae, using the constitutive ADH1 promotor of the yeast expression vector pVT-U-102, results in synthesis of acylated (8E)- and (8Z)-4-hydroxy-8-sphingenine via N-acyl-4-hydroxysphinganine from fed deuterium-labeled palmitic acid, primary kinetic isotope effects, overview [Helianthus annuus]
Names used: DELTA8-sphingolipid desaturase [Helianthus annuus]

Ryan, P.R.; Liu, Q.; Sperling, P.; Dong, B.; Franke, S.; Delhaize, E. A higher plant DELTA8 sphingolipid desaturase with a preference for (Z)-isomer formation confers aluminum tolerance to yeast and plants (2007), Plant Physiol., 144, 1968-1977.
Organisms: Arabidopsis thaliana, Stylosanthes hamata
Protein: A7Y7E1 (gene S581) [Stylosanthes hamata]
Natural substrates and products: DELTA4-sphingenine + reduced acceptor + O2 -> DELTA4,8-sphingadienine + acceptor + 2 H2O (product: production of two water molecules in the reaction) [Stylosanthes hamata]; phytosphinganine + reduced acceptor + O2 -> DELTA8-phytosphingenine + acceptor + H2O (product: production of two water molecules in the reaction) [Stylosanthes hamata]; sphinganine + reduced acceptor + O2 -> DELTA8-sphingenine + acceptor + 2 H2O (product: production of two water molecules in the reaction) [Stylosanthes hamata]
Substrates and products: DELTA8 sphingolipid desaturase creates double bonds in long-chain bases, i.e. sphingobases, such as sphinganine, phytosphinganine, or 4-sphingenine to produce E- and Z-isomers of 8-sphingenine, 8-phytosphingenine, or 4,8-sphingadienine, respectively [Stylosanthes hamata]
Source tissue: root [Stylosanthes hamata]
Cloning: expression in Saccharomyces cerevisiae confers tolerance to aluminium to the cells [Arabidopsis thaliana]; gene S581, DNA and amino acid sequence determination and analysis, expression in Saccharomyces cerevisiae and constitutively in Arabidopsis thaliana, under control of the CaMV35S promoter, confers tolerance to aluminium and gadolinium, Gd3+, but not to lanthanum, La3+, or manganese, Mn2+, to cells and seedlings, respectively, the transgenic expression leads to the accumulation of 8(Z/E)-C18-phytosphingenine and 8(Z/E)-C20-phytopshingenine in yeast and to the accumulation of 8(Z/E)-C18-phytosphingenine in the leaves and roots of Arabidopsis plants, overview [Stylosanthes hamata]
Names used: DELTA8 sphingobase desaturase [Stylosanthes hamata, Arabidopsis thaliana]; Delta8 sphingolipid desaturase [Stylosanthes hamata, Arabidopsis thaliana]

Park, W.J.; Kothapalli, K.S.; Lawrence, P.; Tyburczy, C.; Brenna, J.T. An alternate pathway to long-chain polyunsaturates: the FADS2 gene product DELTA8-desaturates 20:2n-6 and 20:3n-3 (2009), J. Lipid Res., 50, 1195-1202.
Organisms: Papio anubis
Protein: FADS2 (B8R1K0)
Substrates and products: 11,14,17-eicosatrienoic acid + reduced acceptor + O2 -> ? (20:3n-3, yield 20:4n-3); 11,14-eicosadienoic acid + reduced acceptor + O2 -> ? (20:2n-6, yield 20:3n-6)
Source tissue: liver
Cloning: into the pGEM-T easy vector for sequencing, into the pYES2 vector for expression in Saccharomyces cerevisiae cells
Names used: DELTA6-desaturase; DELTA8-desaturase; FADS2 (the DELTA6-desaturase FADS2 shows DELTA8-desaturase activity)

Oura, T.; Kajiwara, S. Disruption of the sphingolipid DELTA8-desaturase gene causes a delay in morphological changes in Candida albicans (2008), Microbiology, 154, 3795-3803.
Organisms: Candida albicans, Candida albicans TUA6
Substrates and products: (E)-sphing-4-enine + reduced acceptor + O2 -> (2S,3R,4E,8E)-2-aminooctadeca-4,8-diene-1,3-diol + acceptor + H2O [Candida albicans, Candida albicans TUA6]
Cloning: into pBluescript II SK+ and subsequently into pFLAG-Act1 [Candida albicans]
Names used: Ca-SLDp [Candida albicans]; SLD [Candida albicans]; sphingolipid DELTA8-desaturase [Candida albicans]

Habel, A.; Sperling, P.; Bartram, S.; Heinz, E.; Boland, W. Conformational studies on the DELTA8(E,Z)-sphingolipid desaturase from Helianthus annuus with chiral fluoropalmitic acids as mechanistic probes (2010), J. Org. Chem., 75, 4975-4982.
Organisms: Helianthus annuus
Substrates and products: (R)-9-fluorophytosphinganine + reduced acceptor + O2 -> (Z)-9-fluoro-8-phytosphingenine + acceptor + H2O (exclusively produces (Z)-9-fluoro-8-phytosphingenine. This result is explained by an initial attack onto the C8-HR and syn-elimination of two vicinal hydrogen atoms via an anti-conformation of the substrate. An initial attack on the C9-F is excluded and generates no product); (S)-8-fluorophytosphinganine + reduced acceptor + O2 -> (Z)-8-fluoro-8-phytosphingenine + acceptor + H2O (product predominantly transformed to (Z)-8-fluoro-8-phytosphingenine along with only trace amounts of the (E)-8-fluoro-8-phytosphingenine (ratio 95:5). This ratio indicates that the fluorinated substrate strongly favors the anti-configuration at the active center of the desaturase); (S)-9-fluorophytosphinganine + reduced acceptor + O2 -> (E)-9-fluoro-8-phytosphingenine + acceptor + H2O (produces (E)-9-fluoro-8-phytosphingenine as the sole reaction product. Only the initial attack on the C9-HR in combination with the gauche-conformation of the substrate is productive); (R)-8-fluorophytosphinganine does not yield any desaturation product
Temperature optimum: 28 °C (assay at)
Cloning: expressed in yeast cells
Names used: DELTA8-sphingolipid desaturase

Li, S.F.; Song, L.Y.; Zhang, G.J.; Yin, W.B.; Chen, Y.H.; Wang, R.R.; Hu, Z.M. Newly identified essential amino acid residues affecting DELTA8-sphingolipid desaturase activity revealed by site-directed mutagenesis (2011), Biochem. Biophys. Res. Commun., 416, 165-171.
Organisms: Brassica rapa
Localisation: membrane
Variants: D208R (inactive); D210R (inactive); F59R (the mutant shows markedly decreased activity compared to the wild type enzyme); G28R (the mutant shows decreased activity compared to the wild type enzyme); G368R (inactive); G52R (the mutant shows wild type activity); H63R (inactive); L369A (the mutant shows markedly decreased activity compared to the wild type enzyme); L71R (the mutant shows wild type activity); N203R (inactive); Q372H (the mutant shows markedly decreased activity compared to the wild type enzyme); T56R (the mutant shows decreased activity compared to the wild type enzyme); W190A (the mutant shows markedly decreased activity compared to the wild type enzyme); W345A (the mutant shows markedly decreased activity compared to the wild type enzyme); Y31A (the mutant shows decreased activity compared to the wild type enzyme)
Names used: D8A; DELTA8-sphingolipid desaturase

Nagano, M.; Ishikawa, T.; Ogawa, Y.; Iwabuchi, M.; Nakasone, A.; Shimamoto, K.; Uchimiya, H.; Kawai-Yamada, M. Arabidopsis Bax inhibitor-1 promotes sphingolipid synthesis during cold stress by interacting with ceramide-modifying enzymes (2014), Planta, 240, 77-89 .
Organisms: Arabidopsis thaliana, Arabidopsis thaliana Col-0
Protein: SLD2 (Q3EBF7), SLD1 (Q9ZRP7) [Arabidopsis thaliana, Arabidopsis thaliana Col-0]
Natural substrates and products: desaturation of long-chain base moieties of sphingolipid classes (ceramide, hydroxyceramide, GlcCer, and GIPC) during cold treatment, overview [Arabidopsis thaliana, Arabidopsis thaliana Col-0]
Cofactors: cytochrome b5 (a Cb5-like domain (Cb5LD)-containing protein) [Arabidopsis thaliana]
Activators (+): Bax inhibitor-1 (from Arabidopsis thaliana, BI-1 (AtBI-1) protein interacts with the enzyme. Bax inhibitor-1 is a widely conserved cell death suppressor localized in the endoplasmic reticulum membrane. AtBI-1 binds cytochrome b5-like domain-containing proteins like sphingolipid DELTA8 long-chain base desaturases SLD1 and SLD2. AtBI-1 interacts with AtSLD2 in the endoplasmic reticulum membrane. The strength of interaction with AtBI-1 is almost the same for isozymes AtSLD1 and AtSLD2. AtBI-1 is not indispensable for desaturase activity of AtSLDs) [Arabidopsis thaliana]; Bax inhibitor-1 (from Arabidopsis thaliana, BI-1 (AtBI-1) protein interacts with the enzyme. Bax inhibitor-1 is a widely conserved cell death suppressor localized in the endoplasmic reticulum membrane. AtBI-1 binds cytochrome b5-like domain-containing proteins like sphingolipid DELTA8 long-chain base desaturases SLD1 and SLD2. The AtBI-1 protein expression is induces in cold exposure. AtBI-1 contributes to synthesis of sphingolipids during cold stress by interacting with AtSLD1 in the endoplasmic reticulum membrane. The strength of interaction with AtBI-1 is almost the same for isozymes AtSLD1 and AtSLD2. AtBI-1 is not indispensable for desaturase activity of AtSLDs) [Arabidopsis thaliana]
Function: physiological function (isozymes AtSLD1 and AtSLD2 desaturate the DELTA8 position of the long-chain bases (LCBs) of sphingolipids in the endoplasmic reticulum membrane, and include a cytochrome b5-like domain at the N-terminus. 90% of Arabidopsis thaliana long-chain bases contain a cis or trans double bond at the DELTA8 position, and their desaturation is catalyzed by AtSLD1 and AtSLD2) [Arabidopsis thaliana]
Expression: down-regulated (the expression of AtSLD2 is decreased at cold exposure) [Arabidopsis thaliana]; up-regulated (the expression of AtSLD1 is increased at cold exposure) [Arabidopsis thaliana]
Localisation: endoplasmic reticulum membrane [Arabidopsis thaliana]
Source tissue: flower [Arabidopsis thaliana]; leaf [Arabidopsis thaliana]; expression of isozyme AtSLD2 is limited to flowers and siliques. AtSLD1 contributes to DELTA8 LCB desaturation in stems, flowers, leaves, siliques and roots, while isozyme AtSLD2 has a small effect on desaturation in every tissue, even in flowers and siliques, where AtSLD2 is highly expressed [Arabidopsis thaliana]; isozyme AtSLD1 is broadly expressed in all tissues. AtSLD1 contributes to DELTA8 LCB desaturation in stems, flowers, leaves, siliques and roots, while isozyme AtSLD2 has a small effect on desaturation in every tissue, even in flowers and siliques, where AtSLD2 is highly expressed [Arabidopsis thaliana]; root [Arabidopsis thaliana]; silique [Arabidopsis thaliana]; stem [Arabidopsis thaliana]
Variants: generation of isozymes SLD1 and SLD2 knockout mutant, sphingolipid content in sld1sld2 and Bax inhibitor-1 atbi-1 mutant during cold treatment, overview [Arabidopsis thaliana]
Cloning: gene AtSLD1, sequence comparisons, quantitative enzyme expression analysis, recombinant expression as cYFP fusion protein driven by cauliflower mosaic virus 35S (CaMV35S) promoter in onion epidermal cells, coexpression of AtBI-1-cYFP and AtSLD1-nYFP [Arabidopsis thaliana]; gene AtSLD2, sequence comparions, quantitative enzyme expression analysis, recombinant expression as cYFP fusion protein driven by cauliflower mosaic virus 35S (CaMV35S) promoter in onion epidermal cells [Arabidopsis thaliana]
Names used: AtSLD1 [Arabidopsis thaliana]; AtSLD2 [Arabidopsis thaliana]; sphingolipid DELTA8 LCB desaturase [Arabidopsis thaliana]; sphingolipid DELTA8 long-chain base desaturase [Arabidopsis thaliana]

Zhou, Y.; Zeng, L.; Fu, X.; Mei, X.; Cheng, S.; Liao, Y.; Deng, R.; Xu, X.; Jiang, Y.; Duan, X.; Baldermann, S.; Yang, Z. The sphingolipid biosynthetic enzyme sphingolipid delta8 desaturase is important for chilling resistance of tomato (2016), Sci. Rep., 6, 38742 .
Organisms: Solanum lycopersicum
Protein: cv. Micro-Tom
Function: malfunction (in enzyme knockout plants, changes in leaf cell structure under a chilling treatment are observed by transmission electron microscopy. The degree of chilling damage is greater in SlSLD-silenced plants than in control plants, indicating that SlSLD knockdown significantly reduces the chilling resistance of tomato. Compared with control plants, SlSLD-silenced plants show higher relative electrolytic leakage and malondialdehyde content, and lower superoxide dismutase and peroxidase activities after a chilling treatment. Chilling severely damages the chloroplasts in SlSLD-silenced plants, resulting in the disruption of chloroplast membranes, swelling of thylakoids, and reduced granal stacking); metabolism (SlSLD1 and 2 are important chilling stress-responsive genes involved in sphingolipid metabolism); physiological function (the sphingolipid biosynthetic enzyme sphingolipid delta8 desaturase is important for chilling resistance of tomato. The enzyme encoding gene SlSLD belongs to the chilling stress-responsive genes related to sphingolipid metabolism)
Expression: up-regulated (gene SlSLD is highly expressed in the fruit and leaves in response to a chilling treatment. After the chilling treatment, the transcript levels of SlSLD1 are increased 23.4fold in leaves and 2.9fold in fruit, and the transcript levels of SlSLD2 are increased 8.4fold in leaves and 2.4fold in fruit)
Source tissue: fruit; leaf
Variants: a virus-induced gene silencing (VIGS) approach to knockdown gene SlSLD expression is used in tomato leaves involving transformation via Agrobacterium GV3101, chilling resistance is evaluated for wild-type and mutangt plant seedlings, determination of the mutant phenotype, detailed overview. After exposure to 4°C, SlSLD-silenced mutant tomato plants are severely damaged. Exposure to low temperature severely damages chloroplasts in SlSLD-silenced plants
Cloning: genes SlSLD1 and SlSLD2, quantitative RT-PCR enzyme expression analysis
Names used: SlSLD; sphingolipid delta8 desaturase